Organism: Homo sapiens
Source: CollecTRI2 (part 3 of 4)
Regulator class: DNA-binding transcription factor
Content: signed links from curated resources and from text mining of abstracts (ExTRI2); counts in brackets are statements of an increase or a decrease

Activated targets, continued:
- TKTL1: ExTRI2; PMID 30044385
- CCN1: GEREDB; PMID 21029732
- CCL5: ExTRI2, CytReg (9 up, 0 down); PMID 19828633, 22380870, 23344526, 33723230, 33943003
- SLC38A2: ExTRI2; PMID 31152137
- LCP1 (lymphocyte cytosolic protein 1): ExTRI2; PMID 29882856
- SOST: ExTRI2 (8 up, 1 down); PMID 23776575, 29967369, 38031108
- MIR3613: ExTRI2; PMID 33784010
- NOG: ExTRI2 (4 up, 0 down); PMID 36002046
- BHLHE41: ExTRI2, DoRothEA_A; PMID 19828020, 28715484
- ENTPD2: ExTRI2 (2 up, 0 down); PMID 28894087
- ABCB4 (ATP binding cassette subfamily B member 4): ExTRI2 (2 up, 0 down); PMID 24590840, 20002528, 34452207, 21116766, 17433259, 21122355
- SCGB1A1: ExTRI2; PMID 33015064
- UCA1: ExTRI2 (9 up, 0 down); PMID 24737584, 29328452, 27629141, 34054950, 36160709
- ARC: NTNU Curated; PMID 22475487, 24344197
- CDH11: ExTRI2; PMID 17404022
- ALOX5AP: ExTRI2, TRRUST, GEREDB (6 up, 0 down); PMID 20448047, 18945963, 20194722
- ARSA: ExTRI2; PMID 36874012
- TERT: ExTRI2, TRRUST, TFactS, DoRothEA_A (14 up, 0 down); PMID 15048086, 18754863, 37768037, 16961934, 17699105, 34592152, 28825101, 32772829 and 3 more
- SOX12: ExTRI2; PMID 30858360
- HK1: ExTRI2, DoRothEA_A (5 up, 0 down); PMID 33624591, 29746779, 22186035, 25685782, 32306006, 19689405, 24982421, 23874603 and 1 more
- RRM2: ExTRI2 (3 up, 0 down); PMID 37277441, 29098031, 24423925
- CAT: ExTRI2 (4 up, 0 down); PMID 31905813, 35661930, 37665564, 23226251
- TNFRSF10B: ExTRI2; PMID 30504760
- LONP1: ExTRI2 (5 up, 0 down); PMID 37131786, 27108387, 9354152, 28274939, 17418790
- KLF6: ExTRI2; PMID 27577710
- ABCA1: ExTRI2, NTNU Curated, DoRothEA_A (5 up, 0 down); PMID 15922656, 19828131, 32885302, 31234767, 36328287
- THPO: ExTRI2; PMID 18473128
- CXCL16: ExTRI2 (2 up, 0 down); PMID 34829944, 26707275
- GLIS1: ExTRI2; PMID 24383088
- NPM1: ExTRI2, DoRothEA_A (2 up, 0 down); PMID 15310764
- WNT4: ExTRI2; PMID 27712599, 30585272
- CCL28: ExTRI2 (2 up, 0 down); PMID 27716621, 37006812
- GBE1: ExTRI2, DoRothEA_A; PMID 19828020, 21447827, 31221150, 28423489, 32439898
- PCK1: ExTRI2 (3 up, 0 down); PMID 32045650, 34348966, 28958473
- NAMPT: ExTRI2, GEREDB, DoRothEA_A (8 up, 0 down); PMID 16828081, 16970912, 27445976, 26075243
- ADAM10: ExTRI2 (4 up, 0 down); PMID 28079060, 31402756, 34958017, 28162279
- VWF (von Willebrand factor): ExTRI2; PMID 35291496
- FXN: ExTRI2 (2 up, 0 down); PMID 26071548
- MIR373: ExTRI2; PMID 19141645
- RAPGEF3: ExTRI2, NTNU Curated; PMID 22474076, 23702312
- CDH5: ExTRI2 (7 up, 3 down); PMID 25548487, 23645533, 32840299, 36063341, 31792649, 17563748, 34142505
- RUNX2: ExTRI2 (12 up, 4 down); PMID 33629290, 36217388, 29512721, 21498965, 26849833, 31659886, 32572904, 35852344 and 6 more
- ALAS2: ExTRI2, HTRI, TRRUST, SIGNOR, DoRothEA_A (8 up, 0 down); PMID 21207956
- SMOX: ExTRI2; PMID 32579679
- ACLY (ATP citrate lyase): ExTRI2 (6 up, 0 down); PMID 38058039, 38009671
- CXCL8: ExTRI2, CytReg, NTNU Curated (38 up, 12 down); PMID 17082639, 21925595, 19491109, 19254160, 38135806, 29355601, 20039880, 24999595 and 29 more
- CCN6: ExTRI2 (3 up, 0 down); PMID 37468964
- SENP1: ExTRI2, GEREDB (5 up, 1 down); PMID 20841360, 28796315, 31953908, 33746578, 25448415
- FOXO3: ExTRI2 (11 up, 0 down); PMID 27698266, 32323858, 35537547, 24278276, 35847841, 28031321, 21915097, 18158893 and 4 more
- DDIT4: ExTRI2, GEREDB, DoRothEA_A (18 up, 2 down); PMID 20176937, 17307335, 19828020, 27577706, 11884613, 31493869, 36092719, 27536856 and 13 more
- CAV1: ExTRI2 (9 up, 4 down); PMID 33752282, 29407195, 30259813, 20864819, 24070739, 32977740, 24891620, 28134982 and 3 more
- SLC7A11: ExTRI2 (11 up, 0 down); PMID 36439690, 27801527, 26229077, 34811833, 36604718, 37783915, 32051732, 35101526 and 1 more
- IL5: ExTRI2 (3 up, 0 down); PMID 23935964, 23250618
- NR4A3: ExTRI2, DoRothEA_A (2 up, 0 down); PMID 19720740
- NPPB (natriuretic peptide B): ExTRI2, DoRothEA_A (12 up, 0 down); PMID 31222402, 16507742, 17822384, 16567545, 19542490, 37942531
- CCL2: ExTRI2, SIGNOR, CytReg, DoRothEA_A (24 up, 2 down); PMID 17474992, 27271610, 22823210, 35520392, 23344526, 25557254, 27733565, 37647427 and 10 more
- HOXA11-AS: ExTRI2; PMID 35559404
- PROX1: ExTRI2, NTNU Curated, Pavlidis2021 (8 up, 0 down); PMID 23395615, 24333723
- FGF23: ExTRI2 (11 up, 1 down); PMID 26535997, 37198221, 27191351, 27468359, 27848940, 28377980, 37808399, 36895836 and 3 more
- NOTCH4 (notch receptor 4): ExTRI2; PMID 27840976
- CCR1: ExTRI2 (2 up, 0 down); PMID 29285854, 20880076
- EGF: ExTRI2; PMID 33208727, 27446390, 33762574, 32202355
- ADORA2B: ExTRI2, DoRothEA_A (8 up, 1 down); PMID 19828020, 24391213, 31930569, 35910389, 28701304, 35182571, 21357264
- GPI: ExTRI2 (3 up, 1 down); PMID 12085186, 12615733, 16126909, 18813785, 17312464
- NR4A1 (nuclear receptor subfamily 4 group A member 1): ExTRI2, TRRUST, TFactS, DoRothEA_A (8 up, 1 down); PMID 14729605, 28838387, 25375852, 24423919
- WNT1: ExTRI2 (2 up, 0 down); PMID 24301659
- PDE4D: ExTRI2; PMID 22525277
- NUDT1: ExTRI2 (3 up, 0 down); PMID 33130078, 26730155
- NTN1: ExTRI2, DoRothEA_A (11 up, 0 down); PMID 33715200, 36247475, 19122655, 23599441, 36546321, 35910389, 26718749
- AHNAK2: ExTRI2; PMID 28435451
- RORA: ExTRI2, TRRUST, Pavlidis2021, DoRothEA_A (6 up, 1 down); PMID 14742449, 15270719, 28332183, 20196782, 31287590
- FUT4: ExTRI2; PMID 34976166
- KDM5A: SIGNOR (2 up, 0 down); PMID 32938217
- RAC1 (Rac family small GTPase 1): ExTRI2 (3 up, 0 down); PMID 20001745, 27185877
- CD47: ExTRI2 (2 up, 0 down); PMID 26512116, 35981350
- MGAT1: ExTRI2; PMID 11956326
- FSCN1: ExTRI2 (3 up, 0 down); PMID 24599125
- LGALS4 (galectin 4): ExTRI2; PMID 12243358
- SERPINE1: ExTRI2, TRRUST, TFactS, NTNU Curated, DoRothEA_A (82 up, 6 down); PMID 11877282, 14567996, 17570486, 17384280, 20136501, 19828020, 8672239, 9427542 and 60 more
- MVP: ExTRI2; PMID 15842930
- PDK3: ExTRI2, GEREDB, DoRothEA_A (10 up, 0 down); PMID 18718909, 22865452, 29093638, 24123565, 29163184, 35881840, 28123081, 28182733
- LIF: ExTRI2 (3 up, 0 down); PMID 23831429, 34265288, 25726527
- CCNG1: ExTRI2; PMID 33486098, 21042761
- HEPHL1: ExTRI2 (2 up, 0 down); PMID 28617871, 32641480
- DOT1L: ExTRI2; PMID 34727094
- KRT5: ExTRI2; PMID 28737769
- HIGD1A: ExTRI2 (3 up, 0 down); PMID 23646141, 25683712, 31089410
- P4HA2: ExTRI2 (6 up, 0 down); PMID 26059435, 23423382, 37586148, 36943397, 20880076, 24278285
- UBE2S: ExTRI2; PMID 21281817
- SLC51A: ExTRI2; PMID 24703425
- CD44: ExTRI2 (11 up, 1 down); PMID 33533018, 37835592, 28356986, 27347945, 22937154, 34052625, 36685431, 36804853 and 2 more
- KITLG: ExTRI2, HTRI, CytReg, DoRothEA_A (22 up, 0 down); PMID 18339685, 25799412, 36151730, 34099651, 19168635, 23710560, 26962121, 25418470 and 3 more
- FSTL3: ExTRI2; PMID 17959243
- PTGS1: ExTRI2; PMID 29860315
- XPC: ExTRI2, TRRUST, NTNU Curated (4 up, 2 down); PMID 19934262, 32978517
- FOXO1: ExTRI2 (4 up, 0 down); PMID 31905813, 29512721, 20212266, 35124169
- BTG2: ExTRI2, NTNU Curated (6 up, 0 down); PMID 22116304, 35007537
- IL6: ExTRI2, GEREDB (58 up, 10 down); PMID 20003295, 15913932, 18791496, 17548584, 34829944, 18462799, 31767145, 36848821 and 47 more
- PRF1: ExTRI2; PMID 27040637
- CFL1 (cofilin 1): ExTRI2; PMID 33784016, 23874890
- CX3CR1 (C-X3-C motif chemokine receptor 1): ExTRI2 (8 up, 0 down); PMID 31077234, 22952674, 22941344
- VCAN: ExTRI2 (3 up, 0 down); PMID 26057378, 19748976, 36707659
- INS (insulin): ExTRI2; PMID 33013447
- IL27: ExTRI2; PMID 36565644
- PDGFA (platelet derived growth factor subunit A): ExTRI2 (2 up, 1 down); PMID 22266848, 19302442, 22226979, 18592007, 19136383
- VEGFA: ExTRI2, TRRUST, TFactS, SIGNOR, NTNU Curated, DoRothEA_A (1727 up, 130 down); PMID 11749701, 12542982, 12820439, 15315159, 15735682, 15890092, 16052307, 16515634 and 1895 more
- LGR5: ExTRI2; PMID 29475626
- SLTM: ExTRI2 (17 up, 0 down); PMID 16099863, 20154724, 18619649, 17028975, 14991901, 36195570, 29712569, 33500715 and 6 more
- ZNF267: ExTRI2 (2 up, 0 down); PMID 21840307
- NRARP: ExTRI2; PMID 19293180
- LOXL1: ExTRI2 (2 up, 0 down); PMID 34569648, 28965583
- CBR1: ExTRI2 (6 up, 1 down); PMID 24975222, 21056497, 27651263, 24471568
- PNMT: ExTRI2, GEREDB (8 up, 0 down); PMID 19220706, 21046459, 29288726, 34480587
- S100A2: ExTRI2 (4 up, 0 down); PMID 35107180
- CXCL14: ExTRI2; PMID 28382159
- TCF12: ExTRI2; PMID 29435158
- HK2: ExTRI2, NTNU Curated, DoRothEA_A (56 up, 2 down); PMID 19689405, 19828020, 27159677, 36004695, 30037846, 22384254, 27132509, 31271843 and 80 more
- SPHK1: ExTRI2, DoRothEA_A (6 up, 1 down); PMID 19828020, 27821815, 18055454, 22859402, 37634735, 22695326, 18261991, 28165392
- KRAS: ExTRI2; PMID 26060408, 26755660, 33672199, 34558042
- TGFB1: ExTRI2, CytReg, GEREDB (40 up, 7 down); PMID 16896927, 21055290, 22178269, 23900639, 35852344, 34722630, 33754057, 23067574 and 43 more
- HCG18 (HLA complex group 18): ExTRI2; PMID 34976998
- NKX3-1: ExTRI2, GOA (2 up, 0 down); PMID 21056661
- HOXA13: ExTRI2; PMID 34075028
- SMAD3 (SMAD family member 3): ExTRI2 (3 up, 0 down); PMID 30275854, 32754616, 31933745
- CEBPD: ExTRI2; PMID 37059730
- SEMA4D (semaphorin 4D): ExTRI2, Pavlidis2021 (6 up, 0 down); PMID 19762474, 30617444, 30854096
- CASP1: ExTRI2 (3 up, 0 down); PMID 33168816, 36594089, 35101458
- CYP1B1: ExTRI2 (2 up, 0 down); PMID 35812067, 29232759
- PRDX6: ExTRI2; PMID 31527445
- FGFR3 (fibroblast growth factor receptor 3): ExTRI2; PMID 23778527
- PTK6: ExTRI2 (2 up, 0 down); PMID 23928995, 26825173
- JUN (Jun proto-oncogene, AP-1 transcription factor subunit): ExTRI2 (4 up, 0 down); PMID 15121835, 11909946, 24903148, 19671685
- SLC2A3: ExTRI2, GEREDB (15 up, 0 down); PMID 17442736, 15809491, 17983831, 11943784, 22645302, 28138554, 24800494, 27748854 and 12 more
- PDK2: ExTRI2; PMID 36799154, 28182733
- PGM1: ExTRI2; PMID 22649778
- HOXA10: ExTRI2; PMID 37533344
- COL1A2: ExTRI2 (3 up, 1 down); PMID 27503806, 33943003, 20048181, 19790048
- TRIB3: ExTRI2 (2 up, 0 down); PMID 35726553, 34375482, 25713290
- ADGRD1: ExTRI2; PMID 27775701
- PPP5C: ExTRI2, DoRothEA_A; PMID 19828020, 18280813
- MAT2A: ExTRI2; PMID 21460102
- UGT1A1: ExTRI2 (2 up, 0 down); PMID 35835217
- ACTG2: ExTRI2 (2 up, 0 down); PMID 21896938, 24623146
- MLH1: ExTRI2, GEREDB; PMID 18511603
- HSP90B1: ExTRI2, TFactS, DoRothEA_A (3 up, 0 down); PMID 15620698, 19828020, 34988020
- EFNA3 (ephrin A3): ExTRI2 (3 up, 0 down); PMID 35227773, 22866899
- IL22: ExTRI2 (7 up, 0 down); PMID 27534553, 32901017, 22539295, 38019650
- CTNND2: ExTRI2; PMID 30458179
- ERBB4: ExTRI2 (3 up, 0 down); PMID 24966332
- CD14: ExTRI2; PMID 35101458
- POSTN: ExTRI2 (9 up, 1 down); PMID 24690594, 24788198, 28119236, 36795563, 35252198, 26323721, 32752980
- SETD2: TRRUST; PMID 18842833, 19091749
- CSF2: ExTRI2 (5 up, 0 down); PMID 30922919, 33833221, 36813650
- SPNS2: ExTRI2 (2 up, 0 down); PMID 35614326
- SOX17: ExTRI2; PMID 31073164
- KIF5A: ExTRI2; PMID 38028604
- ZMIZ1: ExTRI2; PMID 36461076
- RHOB: ExTRI2 (2 up, 0 down); PMID 26388235, 26915688
- APLN: ExTRI2, GEREDB, DoRothEA_A (12 up, 0 down); PMID 17878221, 18617693, 21448846, 26436483, 22140623, 20051957, 25052841, 25736405 and 4 more
- EGLN1: ExTRI2, TRRUST, TFactS, NTNU Curated, Pavlidis2021, DoRothEA_A (13 up, 2 down); PMID 12839937, 22075993, 15563275, 33410354, 29366758, 15104534, 19427832, 18072750 and 16 more
- NDRG1 (N-myc downstream regulated 1): ExTRI2, GEREDB (20 up, 2 down); PMID 14729612, 36127332, 21475898, 15341671, 22116304, 21828359, 28498432, 11865053 and 13 more
- MIR183: ExTRI2; PMID 27249600
- COXFA4L2: ExTRI2 (7 up, 0 down); PMID 30710412, 26819450, 36993446, 37841958, 37558878, 22100406, 26783287, 29953852 and 3 more
- TF: ExTRI2, GEREDB, NTNU Curated, DoRothEA_A (3 up, 0 down); PMID 12393745, 9242677, 19828020, 36040436, 19139726
- RUNX1: ExTRI2; PMID 17684492
- RNASET2 (ribonuclease T2): ExTRI2 (2 up, 0 down); PMID 29763721
- FOXP3: ExTRI2, GEREDB (14 up, 1 down); PMID 18792019, 22988108, 24931519, 33438204, 29901858, 36305192, 24127318, 32185948 and 6 more
- CPT1C: ExTRI2 (2 up, 0 down); PMID 32953153, 37078750
- FNDC3B: ExTRI2; PMID 29393475
- FOLH1: ExTRI2 (3 up, 0 down); PMID 36305723
- CD163: ExTRI2; PMID 31945319
- THBS1: ExTRI2, GEREDB (7 up, 2 down); PMID 18384112, 27404020, 28737660, 23119050, 37783703, 25331755, 26604208, 30276199 and 1 more
- CITED2: ExTRI2, DoRothEA_A (6 up, 2 down); PMID 17499866, 9887100, 19035510, 18158893, 26687824, 35656479
- TLR2 (toll like receptor 2): ExTRI2, TRRUST, DoRothEA_A (3 up, 0 down); PMID 18159247, 19828020, 25604476, 33345622
- IGFBP3: ExTRI2 (14 up, 0 down); PMID 22415309, 17437048, 15513303, 15086970, 36602546, 20042640, 27366871, 25967972 and 4 more
- DDIT3: ExTRI2 (5 up, 3 down); PMID 32387037, 30560874, 24402912, 29167125, 33307037, 15265861, 9697772
- CD69: ExTRI2 (2 up, 0 down); PMID 28507790
- TXNDC5: ExTRI2 (3 up, 0 down); PMID 25500540, 29749460
- SIGLEC6: ExTRI2; PMID 36113626
- HSD3B2: Pavlidis2021; PMID 18930903
- CRHR1: ExTRI2; PMID 28572045
- IKZF1: ExTRI2; PMID 35847841
- GZMB: ExTRI2; PMID 23362200
- MIR127 (microRNA 127): ExTRI2; PMID 22962609
- SCUBE2: ExTRI2; PMID 27834687
- SELP: ExTRI2; PMID 30557519
- PMEPA1: ExTRI2; PMID 27697531
- MUC5AC: ExTRI2, DoRothEA_A (17 up, 0 down); PMID 29031476, 24840724, 37777019, 21544845, 23084780, 33015064, 26589109, 31128106 and 1 more
- ALKBH3 (alkB homolog 3, alpha-ketoglutarate dependent dioxygenase): ExTRI2; PMID 36098205
- KDR: ExTRI2, GOA, GEREDB (25 up, 2 down); PMID 26879375, 20089932, 12209691, 19234766, 17390008, 18797463, 37381118, 28105105 and 30 more
- TGFB2 (transforming growth factor beta 2): ExTRI2; PMID 12411310
- MIR623: ExTRI2; PMID 34394829
- LCN2: ExTRI2 (2 up, 0 down); PMID 25467539, 20921623
- TET1: ExTRI2 (8 up, 0 down); PMID 34571076, 24835990, 26869355, 30367454, 35942521, 31935962, 28808304
- ISYNA1: ExTRI2 (2 up, 1 down); PMID 24138815, 33373686, 27587248
- AKT1: ExTRI2 (24 up, 6 down); PMID 19016246, 29899167, 36157928, 32695299, 25874499, 17145871, 35411640, 33641785 and 26 more
- IL4: ExTRI2, GEREDB (3 up, 0 down); PMID 17548584, 23250618, 26978146
- NRP1: ExTRI2 (6 up, 0 down); PMID 33850110, 36841806, 36376373, 30052311, 23185562, 32028956
- MANF: ExTRI2 (2 up, 0 down); PMID 35911675
- ATG12: ExTRI2; PMID 25485521
- PDCD1: ExTRI2 (2 up, 2 down); PMID 36115646, 36924563, 37047482
- TGM2: ExTRI2 (4 up, 0 down); PMID 36217796, 25128524, 32260198, 35867798
- FAT1: ExTRI2; PMID 24590895
- NOTCH3: ExTRI2 (7 up, 0 down); PMID 35714766, 29027990, 33844448, 27840976, 27553958, 33015064
- RIT1: ExTRI2 (2 up, 0 down); PMID 31247273
- PHF8 (PHD finger protein 8): ExTRI2; PMID 27991916
- SLC7A5: ExTRI2 (3 up, 2 down); PMID 32088728, 32367141, 33321829, 34264166, 30761250
- RALBP1: ExTRI2; PMID 35998001
- PTBP1: ExTRI2; PMID 37531413, 36418471
- LINC01116: ExTRI2 (2 up, 0 down); PMID 37983895
- MIR122: ExTRI2 (4 up, 0 down); PMID 33792566, 35606547
- STIP1: ExTRI2; PMID 23836498
- CP: ExTRI2, NTNU Curated, DoRothEA_A (5 up, 0 down); PMID 10777486, 19828020, 23001680, 17066447, 29748743, 35101526
- LRP1: ExTRI2 (7 up, 1 down); PMID 21454812, 26084411, 26292288, 22454363
- CEACAM5: ExTRI2, HTRI, NTNU Curated, DoRothEA_A (3 up, 0 down); PMID 17657737, 29910683
- STEAP4: ExTRI2; PMID 27058639
- ESPL1: ExTRI2; PMID 37215573
- XIST: ExTRI2; PMID 37036874
- ANGPTL4: ExTRI2, GEREDB (32 up, 2 down); PMID 12099716, 31494661, 31963541, 28894280, 24760148, 22866899, 26893686, 37290266 and 27 more
- AQP1: ExTRI2, HTRI, DoRothEA_A (16 up, 0 down); PMID 21612401, 22174795, 23948641, 36142499, 18563339, 37990154, 29871303, 25844601
- ADAMTS1: ExTRI2; PMID 19349275
- GADD45A: ExTRI2 (3 up, 0 down); PMID 24277352
- RNF146: ExTRI2; PMID 35721496
- HBEGF (heparin binding EGF like growth factor): TRRUST; PMID 22641673
- HDAC1: ExTRI2 (3 up, 0 down); PMID 37316684, 33577659, 37386287
- COX7A1 (cytochrome c oxidase subunit 7A1): ExTRI2; PMID 26030260
- SRSF3: ExTRI2; PMID 29942258
- WASF3: ExTRI2, TRRUST (3 up, 0 down); PMID 22581642
- PML: ExTRI2; PMID 28239645
- TMEM237: ExTRI2 (2 up, 0 down); PMID 37041420
- OTUD6B: ExTRI2; PMID 32328410
- USP22: ExTRI2 (3 up, 1 down); PMID 31776228, 30300140, 37488049
- HSPA5: ExTRI2 (2 up, 0 down); PMID 28635661, 32306006, 36714464, 22901256
- PKD1: ExTRI2; PMID 37206967
- ASAP3: ExTRI2; PMID 31410024
- C1QBP: ExTRI2; PMID 33708767
- CDCA8 (cell division cycle associated 8): ExTRI2; PMID 37813876
- KDM4A-AS1: ExTRI2 (2 up, 0 down); PMID 34903711
- CD27: ExTRI2; PMID 35412588
- FOXC1: ExTRI2 (3 up, 1 down); PMID 28435457, 26065367
- TIGAR (TP53 induced glycolysis regulatory phosphatase): ExTRI2 (2 up, 0 down); PMID 23591450, 30823646
- PFKFB3: ExTRI2, TRRUST, TFactS, DoRothEA_A (25 up, 2 down); PMID 16025159, 19828020, 24947526, 33178386, 28082200, 34831136, 26899267, 32291851 and 28 more
- HP: ExTRI2; PMID 21224490
- TRIM29: ExTRI2; PMID 27535224
- CCR7: ExTRI2, TRRUST (8 up, 1 down); PMID 17178876, 19305150, 20738921, 22539295
- TSLP: ExTRI2 (7 up, 1 down); PMID 23639975, 37364323, 29993193, 36673369
- CBX7: ExTRI2 (2 up, 0 down); PMID 31630421, 36920677
- SLC1A1: ExTRI2 (2 up, 0 down); PMID 37542723
- CASP8: ExTRI2 (3 up, 1 down); PMID 34523215, 21729536, 30433800, 26931435
- NMNAT1: ExTRI2; PMID 21478149
- PXN: ExTRI2 (3 up, 0 down); PMID 22959909, 25231004
- WSB1: ExTRI2 (2 up, 0 down); PMID 23792163, 27542736, 27153552
- SH3BP2 (SH3 domain binding protein 2): ExTRI2 (2 up, 0 down); PMID 21738685
- GLT8D1: ExTRI2; PMID 35301431
- ALPP: ExTRI2 (6 up, 1 down); PMID 29512721, 21535264, 28343926, 30257392
- KCNB1: ExTRI2; PMID 33332446
- CDK4: ExTRI2 (3 up, 0 down); PMID 15991006, 35538026
- CEBPA: ExTRI2, GEREDB (7 up, 4 down); PMID 18381421, 18461556, 37184367, 15902299, 25824695, 35246496, 18024476, 16635542 and 2 more
- TNFSF10: ExTRI2 (4 up, 0 down); PMID 31995154, 30504760
- KDM5B: ExTRI2, SIGNOR (4 up, 0 down); PMID 32938217, 32277055, 27114850
- SERPINH1 (serpin family H member 1): ExTRI2 (2 up, 0 down); PMID 34676004
- GDNF: ExTRI2 (2 up, 0 down); PMID 24690177, 37783915
- MEF2C: ExTRI2 (2 up, 0 down); PMID 18849322, 32605607
- RAB5A: ExTRI2; PMID 33339852
- BAG3: ExTRI2 (2 up, 0 down); PMID 31823704
- RORC: ExTRI2; PMID 24142705, 37143325
- SNHG22: ExTRI2; PMID 34584456
- ANG: ExTRI2, NTNU Curated (9 up, 1 down); PMID 18720385, 27259982, 30587686, 30549272, 28545523, 19444281, 32654099, 17869204 and 1 more
- AQP9: ExTRI2, GEREDB (5 up, 1 down); PMID 19429018, 22450152, 24769105, 21208160, 23684380
- DENND4C: ExTRI2; PMID 28739726
- PLG (plasminogen): ExTRI2 (2 up, 0 down); PMID 14567996
- IL32: ExTRI2 (2 up, 0 down); PMID 37313466, 29296919
- HGFAC: ExTRI2 (4 up, 0 down); PMID 18422749, 36182093
- LOX (lysyl oxidase): ExTRI2, TRRUST, GEREDB, DoRothEA_A (24 up, 2 down); PMID 17685448, 20956321, 18037992, 19828020, 19546236, 21239473, 31879145, 23933019 and 27 more
- HSPH1: ExTRI2; PMID 36614058
- BCL2: ExTRI2 (40 up, 21 down); PMID 25100165, 24599950, 26350953, 33706793, 26292288, 30448556, 21998407, 24718784 and 76 more
- HSF1: ExTRI2 (2 up, 0 down); PMID 32503939
- EIF4E: ExTRI2 (2 up, 0 down); PMID 23667251
- RNLS: ExTRI2 (3 up, 0 down); PMID 30056018, 25497549, 33338501, 25781495
- HAVCR2: ExTRI2; PMID 30677253
- NFATC1: ExTRI2 (3 up, 0 down); PMID 36091043, 25485521, 19028555
- PROM1: ExTRI2, GEREDB (16 up, 2 down); PMID 19738050, 23840432, 32767964, 34976166, 26154152, 29492900, 27208741, 22225988 and 9 more
- MIR98: ExTRI2 (2 up, 0 down); PMID 26367177
- GLUD1: ExTRI2 (2 up, 0 down); PMID 28065856
- MICA: ExTRI2, TRRUST, GEREDB (11 up, 3 down); PMID 21092233, 20566410, 22992985
- HNF1A: ExTRI2 (2 up, 0 down); PMID 23429286, 20852629
- PLOD1: ExTRI2 (2 up, 0 down); PMID 23378577, 22098155
- HCAR1: ExTRI2; PMID 36656644
- MIR210HG: ExTRI2 (3 up, 0 down); PMID 35812055, 34900667
- CD164: ExTRI2 (2 up, 0 down); PMID 21999799
- HMGB1: ExTRI2 (7 up, 0 down); PMID 34970357, 32388677, 33242463, 29571949, 35079445, 35156512, 25019241
- MYL5: ExTRI2; PMID 29109775
- ANXA1: ExTRI2 (3 up, 0 down); PMID 25592491, 32215176, 19637235
- TM4SF1: ExTRI2 (2 up, 0 down); PMID 34118595
- NID1: ExTRI2 (3 up, 0 down); PMID 35689951
- GRIN1: ExTRI2, DoRothEA_A (2 up, 0 down); PMID 19109507, 27801527
- L2HGDH: ExTRI2; PMID 33077781
- HMOX1: ExTRI2, TFactS, GEREDB, DoRothEA_A (72 up, 9 down); PMID 19254160, 17389506, 17122584, 11356853, 15805230, 17996129, 14970910, 10600883 and 92 more
- UCN3: ExTRI2, GEREDB; PMID 20616367
- YWHAG: ExTRI2; PMID 35795276
- CTSB (cathepsin B): ExTRI2; PMID 29935187
- DNASE1: ExTRI2 (2 up, 0 down); PMID 30936483, 19246681
- OLFM4: ExTRI2; PMID 30680718, 34912753
- CSF1: ExTRI2 (3 up, 0 down); PMID 32286255, 34288020
- CA9: ExTRI2, TRRUST, TFactS, NTNU Curated, Pavlidis2021, DoRothEA_A (100 up, 5 down); PMID 12171890, 19154183, 17486380, 19238077, 21775632, 11156414, 19828020, 22699808 and 160 more
- TFF3 (trefoil factor 3): ExTRI2, TFactS, GEREDB, DoRothEA_A (5 up, 0 down); PMID 19076725, 36965559, 11342587, 21769478, 16823775, 21305324
- E2F3 (E2F transcription factor 3): ExTRI2, TRRUST, DoRothEA_A (2 up, 3 down); PMID 20308562
- CHKA: ExTRI2 (2 up, 1 down); PMID 18172309, 34422825, 22156546, 29619216, 36273674, 34452207
- SLC4A9: ExTRI2; PMID 27197160
- PDK4: ExTRI2 (4 up, 0 down); PMID 30213959, 28736181, 32464167, 30954346, 26787841, 27268080, 26970014, 31078968 and 2 more
- AQP4: ExTRI2, GEREDB (9 up, 2 down); PMID 19429018, 30539720, 21208160, 20617879, 22528459, 35764613, 36303271, 35088218 and 3 more
- BACE1: ExTRI2, Pavlidis2021 (18 up, 0 down); PMID 17303576, 35764706, 32453744, 27829662, 19196431, 20654588, 34527417, 36241022 and 2 more
- SOX2: ExTRI2 (11 up, 0 down); PMID 36804853, 33762574, 21947321, 34766965, 27294000, 34976166, 28994107, 31308814 and 2 more
- VMP1: ExTRI2, GOA (4 up, 1 down); PMID 24983504, 24549370, 28936522
- ABCC8: ExTRI2 (2 up, 0 down); PMID 22086197
- BECN1 (beclin 1): ExTRI2 (10 up, 2 down); PMID 34186050, 28559999, 25485521, 25736405, 25318890, 31250610, 29693166, 36691538 and 5 more
- H19: ExTRI2 (13 up, 0 down); PMID 28327666, 20117150, 33035707, 30523238, 33478972, 37279381, 37517547
- MCL1: ExTRI2, DoRothEA_A (8 up, 2 down); PMID 15240510, 22276222, 32782666, 23216940, 16229017, 20829524, 33122920, 31384313 and 5 more
- STAT3: ExTRI2, TRRUST (8 up, 1 down); PMID 23991099, 23838996, 25872592, 24002598, 26404487, 23059786, 35900938, 24718784 and 2 more
- ATG7: ExTRI2; PMID 25485521
- TTR: ExTRI2; PMID 34373742
- EIF4A3: ExTRI2; PMID 37852428
- SOCS3: ExTRI2 (4 up, 2 down); PMID 21756999, 23255598, 31767145, 26179900, 21946855
- KCNJ2: ExTRI2; PMID 36864422
- ZNF384: ExTRI2; PMID 35029289
- NCF1: ExTRI2; PMID 35453413
- GPER1: ExTRI2 (4 up, 0 down); PMID 21266576, 32778144, 29212519, 23947803
- SP7: ExTRI2; PMID 20392254
- PRG4: ExTRI2; PMID 24712343
- PLIN2: ExTRI2 (5 up, 0 down); PMID 32088721, 26498183, 28594405, 34648812, 25180873
- CNTN1: ExTRI2 (2 up, 0 down); PMID 25916117
- MXI1: ExTRI2, GEREDB (3 up, 1 down); PMID 17482131, 19254710, 16319523, 26330493
- VDAC1: ExTRI2 (4 up, 1 down); PMID 32810507, 22389449, 29560113, 27909249
- TLR4: ExTRI2, NTNU Curated, DoRothEA_A (22 up, 8 down); PMID 20002786, 35170388, 32247267, 31477211, 22487528, 22424098, 24472280, 23388509 and 11 more
- EGFR-AS1: ExTRI2; PMID 37257772
- ACE (angiotensin I converting enzyme): ExTRI2, TRRUST, Pavlidis2021 (6 up, 0 down); PMID 19592460, 15718424, 36983445, 25401104
- LRPPRC: ExTRI2; PMID 32898195
- MGMT: ExTRI2 (3 up, 1 down); PMID 23970362, 27090014, 29761922, 23076220
- MTA2: ExTRI2; PMID 31410216, 29708271
- JAG1: ExTRI2 (4 up, 0 down); PMID 30245966, 26802079, 28526405
- CRMP1: ExTRI2 (2 up, 0 down); PMID 35087616, 32251541
- CDCA2: ExTRI2; PMID 32509575
- IL33: ExTRI2 (5 up, 0 down); PMID 29085370, 23967327, 29993193
- DDR2: ExTRI2 (3 up, 0 down); PMID 34065317
- WT1: GEREDB; PMID 12738801
- PRDX5: ExTRI2 (2 up, 0 down); PMID 36826059, 26456799
- EDN2: ExTRI2 (15 up, 1 down); PMID 22972036, 25433027, 33112382, 22874467, 29301980, 34360981
- ZC3H12A: ExTRI2; PMID 24048733
- TUFT1: ExTRI2 (4 up, 0 down); PMID 30250300, 31045321, 22243227, 20658530

Repressed targets (367):
- METTL1: ExTRI2 (0 up, 2 down); PMID 38118310
- AQP8: ExTRI2; PMID 28088462
- IFNB1: ExTRI2; PMID 37905653, 35644988
- RAD52: ExTRI2 (0 up, 3 down); PMID 34789290, 29316938
- MITF: ExTRI2 (1 up, 4 down); PMID 21996743, 31207090, 30401431
- MSR1 (macrophage scavenger receptor 1): ExTRI2 (1 up, 4 down); PMID 19641936, 34829944
- EGLN2: ExTRI2 (2 up, 2 down); PMID 22451659, 23935964, 32905516, 33792566
- NEUROG3: ExTRI2 (1 up, 2 down); PMID 20009089, 25186293, 22426121
- KLRK1: ExTRI2; PMID 36351403
- NELFE: ExTRI2; PMID 27177472
- SCNN1B: ExTRI2; PMID 34615708
- CCL15: ExTRI2; PMID 35008683
- RELA: ExTRI2; PMID 33248692
- PLK3: ExTRI2; PMID 18519666
- AQP11 (aquaporin 11): ExTRI2; PMID 36403720
- JAG2: ExTRI2 (1 up, 1 down); PMID 21402725, 27302755
- ACP5: ExTRI2 (1 up, 1 down); PMID 25485521, 34356859
- SFTPD: ExTRI2 (2 up, 1 down); PMID 22561461
- CASP9: ExTRI2, TFactS (2 up, 2 down); PMID 34523215, 33358677, 35380485, 34465337
- MIAT: ExTRI2 (1 up, 1 down); PMID 31797919
- ACADL: ExTRI2; PMID 25242319
- CYP3A5: ExTRI2 (0 up, 2 down); PMID 30320358
- CDK1: ExTRI2; PMID 24859610
- CDX2: ExTRI2 (0 up, 2 down); PMID 20514449
- SLC22A5: ExTRI2; PMID 35108516
- CR1: ExTRI2; PMID 34712135
- APC: ExTRI2, GEREDB (0 up, 4 down); PMID 20844082, 21502812
- FABP3: ExTRI2; PMID 25305177, 31152847
- FGF1: ExTRI2; PMID 27625023
- MMP12: ExTRI2 (1 up, 1 down); PMID 28990117
- BID: ExTRI2, TRRUST, TFactS (1 up, 9 down); PMID 15024076, 18648372, 16254058, 15623651, 18421307, 25522269
- DAXX: ExTRI2; PMID 28004751
- TGFBR2: ExTRI2; PMID 34889901
- MYC: ExTRI2, GEREDB, NTNU Curated (6 up, 12 down); PMID 20404562, 18616527, 23059786, 28822229, 23300831, 17482131, 37041291, 18632605 and 6 more
- PINK1: ExTRI2 (1 up, 1 down); PMID 31960530, 34459260
- TNFRSF1A: ExTRI2 (1 up, 1 down); PMID 27383646, 27288252
- MIR150: ExTRI2; PMID 23715613
- MIR10B: ExTRI2; PMID 31480879, 31037150, 22020939
- GOT2: ExTRI2; PMID 30811976, 33789996
- SDHB (succinate dehydrogenase complex iron sulfur subunit B): ExTRI2, TRRUST (0 up, 4 down); PMID 17102089, 26261517, 34103526
- YTHDF2: ExTRI2; PMID 33958724
- CPT1A: ExTRI2 (0 up, 5 down); PMID 28594405, 29176561, 30954346, 24503013, 27268080, 34648812, 31932578
- FADD: ExTRI2; PMID 20943999
- APEX1: ExTRI2, TRRUST (0 up, 5 down); PMID 19524065
- STAT1: ExTRI2 (0 up, 2 down); PMID 16878149
- FAAH: ExTRI2; PMID 27488203
- MIR3612: ExTRI2; PMID 37983895
- SP1 (Sp1 transcription factor): ExTRI2, GEREDB (1 up, 1 down); PMID 19934262, 23131565, 28327666

Regulator: HIF1A (hypoxia inducible factor 1 subunit alpha)
